Familial cirrhosis
KEGG disease H02225
Category: Digestive system disease

Familial cirrhosis is a condition that is associated with the presence of liver disease with genetic linkage among multiple family members in a generation or in multiple generations. The well-documented causes of familial cirrhosis are mutations of keratin 8 and 18 gene. They are the cytoskeletal intermediate filament proteins of hepatocytes, and protect the liver from various forms of injury. It has been shown that KRT8 or KRT18 mutations predispose the liver to acute or subacute injury and promote apoptosis and fibrosis.

[Genes]
  KRT8 (keratin 8)
  KRT18 (keratin 18)

[Subgroups]
  Idiopathic copper toxicosis

[Classification]
  Human diseases in ICD-11 classification > 13 Diseases of the digestive system > Diseases of liver > DB93  Hepatic fibrosis or cirrhosis

[Cross-references]
  ICD-11: DB93.21
  MeSH: C566123
  OMIM: 215600

[References]
  Zatloukal K et al. The keratin cytoskeleton in liver diseases. J Pathol 204:367-76 (2004) doi:10.1002/path.1649
  Ku NO et al. Keratins let liver live: Mutations predispose to liver disease and crosslinking generates Mallory-Denk bodies. Hepatology 46:1639-49 (2007) doi:10.1002/hep.21976
  Ku NO et al. Keratin 8 and 18 mutations are risk factors for developing liver disease of multiple etiologies. Proc Natl Acad Sci U S A 100:6063-8 (2003) doi:10.1073/pnas.0936165100
  Abby Philips C et al. A Novel Phosphoinositide-3-kinase Adapter Protein 1 Gene Missense Mutation in Familial Cirrhosis. J Clin Exp Hepatol 9:652-656 (2019) doi:10.1016/j.jceh.2019.02.002
